# The Avian Encephalomyelitis Virus protein 3A (AEV-3A) Family (TC 1.A.122)

Transporter Classification Database family. Class 1: Channels/Pores; subclass 1.A: α-Type Channels.

The Avian Encephalomyelitis Virus protein 3A (AEV-3A) Family Avian encephalomyelitis virus (AEV) protein 3A is a membrane-interacting protein containing a stretch of 21 hydrophobic amino acyl residues. Residues 45-51, the most C-terminal hydrophobic domain, are essential for membrane integration in the ER (Liu et al. 2004) and large pore-formation (able to transport proteins). This motif within the transmembrane domain is essential for the stable interaction of the protein 3A with the ER membrane.